Subtyping Chronic Obstructive Pulmonary Disease Using Peripheral Blood Proteomics
Subtyping Chronic Obstructive Pulmonary Disease Using Peripheral Blood Proteomics . Sara Zarei, et al. Chronic Obstr Pulm Dis. 2017;4(2):97-108. PMC5559108

Supplemental Table 2 displays the result of DAVID enrichment analysis for the genes coding for the biomarkers listed in , limited to results with false discovery rate < 0.05. Pathways are presented in annotation clusters with similar mechanisms and similar genes. The second annotation cluster included platelet granule genes, which are listed in . Similar results were seen with GeneMANIA and Reactome. The GeneMANIA network of genes involved in platelet alpha granule pathway is displayed in . The identified biomarker genes have multiple network connections in this pathway.

Possible Homo sapiens genes, matched automatically to the figure's text: PDGFB, CCL11, VEGFA, FGA, NRP2, KITLG, MMP9, CXCL1, FGB, BCAN, MMP10, MPO, TGFB1, NGFR, NGF, EGF, NTF4, NTF3
